erythro-tetrahydrobiopterin biosynthesis I

Organisms with evidence: Drosophila melanogaster, Homo sapiens, Mortierella alpina [Wang11b], Neurospora crassa, Phycomyces blakesleeanus, Synechococcus elongatus
Source: MetaCyc
The source copy stores no step order; order and directions below are inferred from shared metabolites.

Identifier: PWY-5663
Pathway class: Tetrahydropterin Biosynthesis
Expected taxonomic range: Alveolata; Euglenozoa; Bacteroidetes/Chlorobi group; Metazoa; Fungi; Cyanobacteriota
References: PMID 11592814, 9468332, 10333495, 11113566, 7899493, 1680529, 8128228, 2762302, 10727395, 21852350, 12003348

Summary:
General Background

Tetrahydrobiopterin is a cofactor of several enzymes, including the aromatic amino acid hydroxylases tryptophan 5-hydroxylase 1, tyrosine 3-monooxygenase, and phenylalanine hydroxylase (which are essential for the formation of the neurotransmitters dopamine, (R)-noradrenaline, (R)-adrenaline and serotonin - see catecholamine biosynthesis), all three nitric-oxide synthases (NOS) eNOS, nNOS, and iNOS (see citrulline-nitric oxide cycle), and the enzyme glyceryl-ether monooxygenase.

In addition, tetrahydrobiopterin has been proposed to be involved in proliferation of murine erythrocyte cells [PMID 2762302], promotion of neurotransmitter release in the brain [PMID 1680529] and regulation of human melanogenesis [PMID 8128228]. Deffciency causes severe neurological disorders characterized by hyperphenylalaninaemia and monoamine neurotransmitter deffciency, and is also implicated in Parkinson's disease, Alzheimer's disease and depression ([PMID 11592814, 10727395].

Tetrahydrobiopterin is present in probably every cell or tissue of higher animals [PMID 10727395]. On the other hand, most bacteria, fungi and plants do not synthesize tetrahydrobiopterin. However, tetrahydrobiopterin was found in glycosylated forms in some groups of bacteria including cyanobacteria [PMID 11113566] and the anaerobic photosynthetic Chlorobium species [PMID 9468332], and have been reported in several types of fungi [PMID 7899493, 21852350].

About This Pathway

Tetrahydrobiopterin is formed de novo from GTP via a sequence of three enzymatic steps. The pathway involves two intermediates, 7,8-dihydroneopterin 3'-triphosphate and 6-pyruvoyl tetrahydropterin, which have been isolated, although they are rather unstable. The three enzymes of the pathway, GTP cyclohydrolase, 6-pyruvoyl tetrahydrobiopterin synthase and sepiapterin reductase, are required and sufficient. Another variant of the pathway that involves a fourth enzyme may exists in some tissues, as described in tetrahydrobiopterin biosynthesis II.

In mammals the sepiapterin reductase enzyme produces L-erythro-5,6,7,8-tetrahydrobiopterin, as described here. In the bacterium Chlorobaculum tepidum the enzyme produces L-threo-5,6,7,8-tetrahydrobiopterin (see tetrahydrobiopterin biosynthesis III) [PMID 10333495].

Reactions in order:
1. GTP + H2O => H+ + formate + 7,8-dihydroneopterin 3'-triphosphate (EC 3.5.4.16; GTP-CYCLOHYDRO-I-RXN)
   enzyme: GTP cyclohydrolase [Drosophila melanogaster], encoded by pu (CG9441); inhibited by Ca2+, Mn2+, Mg2+
   enzyme: GTP cyclohydrolase, gene not recorded (protein GTP cyclohydrolase I subunit)
   enzyme: GTP cyclohydrolase [Homo sapiens], encoded by GCH1 (P30793)
   enzyme: GTP cyclohydrolase, gene not recorded (protein GTP cyclohydrolase I subunit); inhibited by GTP (allosteric)
   enzyme: GTP cyclohydrolase I [Escherichia coli], encoded by folE (b2153); cofactors: Zn2+; activated by K+; inhibited by a tetrahydrobiopterin (allosteric), guanosine tetraphosphate (competitive), ADP (competitive), dTTP (competitive), UTP (competitive), phosphate (uncompetitive), dGTP (competitive), GDP (competitive), ATP (competitive); located in cytosol
   enzyme: GTP cyclohydrolase [Bacillus subtilis], encoded by folEA (BSU22780); located in cytosol
   enzyme: GTP cyclohydrolase I [Solanum lycopersicum], encoded by AY069920
   enzyme: GTP cyclohydrolase I [Arabidopsis thaliana], encoded by AF489530
2. 7,8-dihydroneopterin 3'-triphosphate => (6R)-6-pyruvoyl-5,6,7,8-tetrahydropterin + triphosphate (EC 4.2.3.12; 4.2.3.12-RXN)
   enzyme: 6-pyruvoyl-tetrahydropterin synthase [Drosophila melanogaster], encoded by pr (CG16784)
   enzyme: 6-pyruvoyltetrahydropterin synthase [Plasmodium falciparum 3D7], encoded by PTPS (C6KTB6)
   enzyme: 6-pyruvoyl tetrahydrobiopterin synthase [Homo sapiens], encoded by PTS (Q03393); activated by Mg2+ (allosteric), Zn2+ (allosteric)
3. (6R)-6-pyruvoyl-5,6,7,8-tetrahydropterin + NADPH + H+ => (6R)-6-lactoyl-5,6,7,8-tetrahydropterin + NADP+ (EC 1.1.1.220; 1.1.1.220-RXN)
   enzyme: 6-pyruvoyltetrahydropterin 2'-reductase, gene not recorded
4. (6R)-6-lactoyl-5,6,7,8-tetrahydropterin + NADPH + H+ => (6R)-L-erythro-5,6,7,8-tetrahydrobiopterin + NADP+ (RXN-8854)
   enzyme: tetrahydrobiopterin:NADP+ oxidoreductase [Homo sapiens], encoded by SPR (P35270)

Genes (10): pu, GCH1, folE, folEA, AY069920, AF489530, pr, PTPS, PTS, SPR
